UBR4 (Homo sapiens): relations recorded in PhosphoSitePlus

UBR4 has its phosphorylation controlled by MTOR [PMID 21659604].